Pathway figure: Signaling pathways involved in thrombin induced EMP formation
Paper: Impact of Endothelial Microparticles on Coagulation, Inflammation, and Angiogenesis in Age-Related Vascular Diseases. Margaret Markiewicz, et al. J Aging Res. 2013;2013:734509. PMC3830876, Figure 2

Caption: Signaling pathways involved in thrombin induced EMP formation. EMPs carry TF, the main initiator of the extrinsic pathway of the coagulation cascade. Cofactor VIIIa known as a von Willebrand factor activates factor X to Xa in the presence of factor Va, calcium, and phospholipids (PL), which results in the generation of thrombin. Thrombin induces tumor necrosis factor alpha (TNFα) via p38 (mitogen activated protein kinase) and interleukins 1, 6, and 8 (Il-1, IL-6, and IL-8), which both lead to formation of EMPs. Thrombin, via proteolytically activated receptor-1 (PAR-1), induces nuclear factor kappa B (NF-κB), which directly induces EMP formation. PAR-1 also induces Rho kinase (ROCK- II) which activates caspase-2 leading to EMPs formation. Thrombin via (tumor necrosis factor related apoptosis inducing ligand) TRAIL activates sTRAIL, which is synthesized to TRAIL R2. This process requires the activation of NF-κB.
